Polychlorinated Biphenyls
Aves, Comparative Toxicogenomics Database, MeSH D011078

Interactions in context:
- Polychlorinated Biphenyls binds to and results in increased activity of THRA protein (PMID 17532181)
